Organism: Macaca fascicularis (Crab-eating macaque) (Cynomolgus monkey)

Sub-pathway: L-serine from 3-phospho-D-glycerate
Step 1 of 3: D-3-phosphoglycerate dehydrogenase, gene PHGDH, UniProt Q60HD7, EC 1.1.1.95, 1.1.1.399, 1.1.1.37
  (2R)-3-phosphoglycerate + NAD(+) = 3-phosphooxypyruvate + NADH + H(+) [RHEA:12641]
  (R)-2-hydroxyglutarate + NAD(+) = 2-oxoglutarate + NADH + H(+) [RHEA:49612]
  (S)-malate + NAD(+) = oxaloacetate + NADH + H(+) [RHEA:21432]

Pathway: L-serine biosynthesis (amino-acid biosynthesis) in Macaca fascicularis (Crab-eating macaque) (Cynomolgus monkey).
